Pathway figure: ETBF promotes tumorigenesis by distinct mechanisms
Paper: Gut microbiota — bidirectional modulator: role in inflammatory bowel disease and colorectal cancer. Xilun Cui, et al. Front Immunol. 2025;16(NA). PMC12075242, F3
Candidate Homo sapiens genes, from OCR of the figure and alias matching: CD4, STAT3, TLR4, NFAT5, METTL14, PHF5A, NANOG, KAT2A

Caption: ETBF promotes tumorigenesis by distinct mechanisms. BFT can activate the STAT3 and NF-κB pathways, increasing the production of cytokines IL-17A and IL-8, thereby creating a pro-inflammatory environment. ETBF can upregulate JMJD2B levels in the TLR4-NFAT5-dependent pathway. JMJD2B regulates the stemness of tumor cells by enhancing NANOG expression through demethylation. ETBF can also promote cancer progression by downregulating miR-149-3p through METTL14 methylation. On one hand, it facilitates the differentiation of Th17 cells via exosomes; on the other hand, it further promotes the RNA selective splicing of KAT2A mediated by PHF5A
